Flutamide
Bos taurus, Comparative Toxicogenomics Database, MeSH D005485

Flutamide binds to protein:
- AR (PMID 10435283)
